Schematic showing the protein acetylation sites in metabolic pathways that are most differentially acetylated in LDKO/flox liver
Genetic inhibition of hepatic acetyl-CoA carboxylase activity increases liver fat and alters global protein acetylation. Jenny D.Y. Chow, et al. Mol Metab. 2014 Jul;3(4):419-431. PMC4060285, F6

Schematic showing the protein acetylation sites in metabolic pathways that are most differentially acetylated in LDKO/flox liver. Pathway color scheme: Red, increased in LDKO vs. flox; blue, decreased; red or blue box, enzymes; circle, acetylation sites on each enzyme.

Possible Homo sapiens genes, matched automatically to the figure's text: PGM1, UGP2, GYS2, PGM2, HK2, GCK, GBE1, GPI, PYGL, FBP1, PFKL, OXSM, FASN, ALDOB, ALDOA, TPI1, ALDOC, GAPDH, MCAT, PGK2, BPGM, MLYCD, PGAM1, PGAM2, ENO1, ENO2, LDHB, ACSL3, ACSL4, PKM, ACSS2, MDH1, PKLR, LDHA, IDH1, ACO1, CS, ACF, ACO2, ACADS, ACADL, ACADVL, ACADSB, MDH2, HADHA, HADH, HADHB, FH, OGDH, DLD, SDHA, SUCLG1, SUCLA2, DLST
Possible Mus musculus genes, matched automatically to the figure's text: Pgm1, Ugp2, Gys2, Hk2, Gck, Gbe1, Pygl, Fbp1, Pfkl, Oxsm, Fasn, Aldob, Aldoa, Tpi1, Aldoc, Gapdh, Mcat, Pgk2, Bpgm, Mlycd, Pgam1, Pgam2, Eno1, Eno2, Ldhb, Acsl3, Acsl4, Pkm, Acss2, Mdh1, Pklr, Ldha, Idh1, Aco1, Cs, Pcx, Aco2, Acads, Acadl, Acadvl, Acadsb, Mdh2, Hadha, Hadh, Hadhb, fh, Ogdh, Dld, Acat3, Sdha, Suclg1, Sucla2, Dlst
